Organism: Synechococcus sp. (strain ATCC 27144 / PCC 6301 / SAUG 1402/1) (Anacystis nidulans)

Member: D-alanine--D-alanine ligase, gene ddl (syc1730_c), UniProt Q5N1A0, EC 6.3.2.4
  2 D-alanine + ATP = D-alanyl-D-alanine + ADP + phosphate + H(+) [RHEA:11224]
  Cofactors: Mg(2+), Mn(2+)
  Location: Cytoplasm
  Evidence for the pathway: by sequence model
Member: Phospho-N-acetylmuramoyl-pentapeptide-transferase, gene mraY (syc1353_d), UniProt Q5N2C7, EC 2.7.8.13
  UDP-N-acetyl-alpha-D-muramoyl-L-alanyl-gamma-D-glutamyl-meso-2,6-diaminopimeloyl-D-alanyl-D-alanine + di-trans,octa-cis-undecaprenyl phosphate = di-trans,octa-cis-undecaprenyl diphospho-N-acetyl-alpha-D-muramoyl-L-alanyl-D-glutamyl-meso-2,6-diaminopimeloyl-D-alanyl-D-alanine + UMP [RHEA:28386]
  Cofactors: Mg(2+)
  Location: Cell inner membrane; Multi-pass membrane protein
  Function: Catalyzes the initial step of the lipid cycle reactions in the biosynthesis of the cell wall peptidoglycan: transfers peptidoglycan precursor phospho-MurNAc-pentapeptide from UDP-MurNAc-pentapeptide onto the lipid carrier undecaprenyl phosphate, yielding undecaprenyl-pyrophosphoryl-MurNAc-pentapeptide, known as lipid I.
  Evidence for the pathway: by sequence model
Member: UDP-N-acetylenolpyruvoylglucosamine reductase, gene murB (syc2351_d), UniProt Q5MZH9, EC 1.3.1.98
  UDP-N-acetyl-alpha-D-muramate + NADP(+) = UDP-N-acetyl-3-O-(1-carboxyvinyl)-alpha-D-glucosamine + NADPH + H(+) [RHEA:12248]
  Cofactors: FAD
  Location: Cytoplasm
  Evidence for the pathway: by sequence model
Member: UDP-N-acetylmuramate--L-alanine ligase, gene murC (syc2350_d), UniProt Q5MZI0, EC 6.3.2.8
  UDP-N-acetyl-alpha-D-muramate + L-alanine + ATP = UDP-N-acetyl-alpha-D-muramoyl-L-alanine + ADP + phosphate + H(+) [RHEA:23372]
  Location: Cytoplasm
  Evidence for the pathway: by sequence model
Member: UDP-N-acetylmuramoylalanine--D-glutamate ligase, gene murD (syc2422_c), UniProt Q5MZA8, EC 6.3.2.9
  UDP-N-acetyl-alpha-D-muramoyl-L-alanine + D-glutamate + ATP = UDP-N-acetyl-alpha-D-muramoyl-L-alanyl-D-glutamate + ADP + phosphate + H(+) [RHEA:16429]
  Location: Cytoplasm
  Evidence for the pathway: by sequence model
Member: UDP-N-acetylglucosamine--N-acetylmuramyl-(pentapeptide) pyrophosphoryl-undecaprenol N-acetylglucosamine transferase, gene murG (syc1790_c), UniProt Q5N140, EC 2.4.1.227
  di-trans,octa-cis-undecaprenyl diphospho-N-acetyl-alpha-D-muramoyl-L-alanyl-D-glutamyl-meso-2,6-diaminopimeloyl-D-alanyl-D-alanine + UDP-N-acetyl-alpha-D-glucosamine = di-trans,octa-cis-undecaprenyl diphospho-[N-acetyl-alpha-D-glucosaminyl-(1->4)]-N-acetyl-alpha-D-muramoyl-L-alanyl-D-glutamyl-meso-2,6-diaminopimeloyl-D-alanyl-D-alanine + UDP + H(+) [RHEA:31227]
  Location: Cell inner membrane; Peripheral membrane protein; Cytoplasmic side
  Evidence for the pathway: by sequence model

Pathway: peptidoglycan biosynthesis (cell wall biogenesis) in Synechococcus sp. (strain ATCC 27144 / PCC 6301 / SAUG 1402/1) (Anacystis nidulans).
